zinc protease
KEGG ortholog K07263
Symbol: pqqL
EC: 3.4.24.-

[Functional classification]
- KEGG Orthology (KO) > Brite Hierarchies > Protein families: metabolism > Peptidases and inhibitors
- Peptidases and inhibitors > Metallo peptidases > Family M16: pitrilysin family

[Genes in model organisms]
- Escherichia coli K-12 MG1655: pqqL
- Pseudomonas aeruginosa PAO1: PA0371, PA0372
- Synechocystis sp. PCC 6803: sll0055, ymxG

[Cross-references]
- COG: COG0612

[References]
- Turlin E et al. Sequence and functional analysis of an Escherichia coli DNA fragment able to complement pqqE and pqqF mutants from Methylobacterium organophilum. Biochimie 78:823-31 (1996) PMID:9116051
